toxin YxiD
KEGG ortholog K21493
Symbol: yxiD
EC: 3.1.-.-

## Functional classification
KEGG Orthology (KO) > Brite Hierarchies > Protein families: signaling and cellular processes > Prokaryotic defense system
Prokaryotic defense system > Toxin-antitoxin system (TA system) > Type II TA system > YxiD-YxxD

## Genes in model organisms
Bacillus subtilis subsp. subtilis 168: yxiD

## Cross-references
COG: COG5444

## References
Holberger LE et al. A novel family of toxin/antitoxin proteins in Bacillus species. FEBS Lett 586:132-6 (2012) doi:10.1016/j.febslet.2011.12.020
